Relations of Homo sapiens KCNJ9 in HumanCyc, through Pathway Commons
These relations were computed from reaction records, so a cited paper may support only one of the underlying steps.

KCNJ9 catalyses a step that follows the step catalysed by SLC24A1.
KCNJ9 catalyses a step that precedes the step catalysed by SLC24A1.
KCNJ9 controls transport of the chemical potassium(1+) [PMID 9023774, 9230439, 9452476, 9831708, 10025409, 10219239 and 51 more].